Organism: Bacillus anthracis (strain CDC 684 / NRRL 3495)

Sub-pathway: sulfite from sulfate
Member: Adenosine 5'-phosphosulfate reductase, gene cysH (BAMEG_3152), UniProt C3L9N6, EC 1.8.4.10
  [thioredoxin]-disulfide + sulfite + AMP + 2 H(+) = adenosine 5'-phosphosulfate + [thioredoxin]-dithiol [RHEA:21976]
  Cofactors: [4Fe-4S] cluster
  Location: Cytoplasm
  Function: Catalyzes the formation of sulfite from adenosine 5'-phosphosulfate (APS) using thioredoxin as an electron donor.
  Evidence for the pathway: by sequence model
Step 1 of 3: Sulfate adenylyltransferase, gene sat (BAMEG_3151), UniProt C3L9N5, EC 2.7.7.4
  sulfate + ATP + H(+) = adenosine 5'-phosphosulfate + diphosphate [RHEA:18133]
  Evidence for the pathway: by sequence model

Pathway: hydrogen sulfide biosynthesis (sulfur metabolism) in Bacillus anthracis (strain CDC 684 / NRRL 3495).
